Organism: Escherichia coli O45:K1 (strain S88 / ExPEC)

Sub-pathway: D-glyceraldehyde 3-phosphate and glycerone phosphate from D-tagatose 6-phosphate
Step 2 of 2: D-tagatose-1,6-bisphosphate aldolase subunit GatY, gene gatY (ECS88_2238), UniProt B7MEF1, EC 4.1.2.40
  D-tagatofuranose 1,6-bisphosphate = D-glyceraldehyde 3-phosphate + dihydroxyacetone phosphate [RHEA:22948]
  Cofactors: Zn(2+)
  Evidence for the pathway: by sequence model
Step 2 of 2: D-tagatose-1,6-bisphosphate aldolase subunit GatZ, gene gatZ (ECS88_2237), UniProt B7MEF0
  Function: Component of the tagatose-1,6-bisphosphate aldolase GatYZ that is required for full activity and stability of the Y subunit. Could have a chaperone-like function for the proper and stable folding of GatY. When expressed alone, GatZ does not show any aldolase activity. Is involved in the catabolism of galactitol.
  Evidence for the pathway: by sequence model
Step 2 of 2: D-tagatose-1,6-bisphosphate aldolase subunit KbaY, gene kbaY (ECS88_3525), UniProt B7MB62, EC 4.1.2.40
  D-tagatofuranose 1,6-bisphosphate = D-glyceraldehyde 3-phosphate + dihydroxyacetone phosphate [RHEA:22948]
  Cofactors: Zn(2+)
  Evidence for the pathway: by sequence model
Step 2 of 2: D-tagatose-1,6-bisphosphate aldolase subunit KbaZ, gene kbaZ (ECS88_3518), UniProt B7MB55
  Function: Component of the tagatose-1,6-bisphosphate aldolase KbaYZ that is required for full activity and stability of the Y subunit. Could have a chaperone-like function for the proper and stable folding of KbaY. When expressed alone, KbaZ does not show any aldolase activity.
  Evidence for the pathway: by sequence model

Pathway: D-tagatose 6-phosphate degradation (carbohydrate metabolism) in Escherichia coli O45:K1 (strain S88 / ExPEC).
